Organism: Lactobacillus casei ATCC 334
Source: RegPrecise 3
Regulator type: RNA regulatory element
Size: 1 genes in 1 operons
Method: comparative genomics reconstruction; positions are relative to the first gene's start codon

Regulated operons:
- ileS. Element: CAATAACGTATGAAC... at -252 (score 81.7). Genes: ileS (LSEI_1280): Isoleucyl-tRNA synthetase (EC 6.1.1.5).

Regulon: T-box(Ile) regulon
Biological process: Amino acid metabolism
Effector: Ile-tRNA
Regulator family: RF00230
Regulog: T-box(Ile) - Lactobacillaceae
